Relations of Homo sapiens USP4 in Comparative Toxicogenomics Database, through Pathway Commons
This database curates links between chemicals and genes. Its gene-to-gene pairs are inferred by rule, often only because both genes are linked to the same chemical, so the cited papers may not show a direct effect.

USP4 has its state changed by AQP7 [PMID 11972053, 32406909]; AQP9 [PMID 11972053, 19341753, 32406909]; AS3MT [PMID 28537708, 32406909]; CTSL [PMID 23968587, 32406909]; GSTO1 [PMID 16930657, 32406909]; PNP [PMID 12928150, 19248796, 32406909]; SLCO1B1 [PMID 16479312, 32406909].
USP4 is affected by FR900359 [PMID 37730182]; Resveratrol [PMID 12002526, 23557933]; Selenium [PMID 19244175]; Vitamin E [PMID 19244175]; arsenite(3-) [PMID 32406909]; benzo[a]pyrene [PMID 27901495]; bis(2-ethylhexyl) phthalate [PMID 31163220]; caffeine [PMID 35688186]; coumestrol [PMID 19167446]; cyclosporin A [PMID 25562108]; cylindrospermopsin [PMID 24921660]; ellagic acid [PMID 12002526]; ivermectin [PMID 32959892]; methyl methanesulfonate [PMID 23649840, 26011545]; paracetamol [PMID 21420995]; quercetin [PMID 21632981]; sodium arsenite [PMID 12016162, 29361514]; torcetrapib [PMID 19164467, 23228038]; valproic acid [PMID 17963808, 23179753, 25979313].
USP4 is in a complex with G3BP1.